Organism: Pyrobaculum neutrophilum (strain DSM 2338 / JCM 9278 / NBRC 100436 / V24Sta) (Thermoproteus neutrophilus)

Sub-pathway: 7,8-dihydroneopterin triphosphate from GTP
Step 1 of 1: GTP cyclohydrolase 1, gene folE (Tneu_0661), UniProt B1YCT7, EC 3.5.4.16
  GTP + H2O = 7,8-dihydroneopterin 3'-triphosphate + formate + H(+) [RHEA:17473]
  Evidence for the pathway: by sequence model

Pathway: 7,8-dihydroneopterin triphosphate biosynthesis (cofactor biosynthesis) in Pyrobaculum neutrophilum (strain DSM 2338 / JCM 9278 / NBRC 100436 / V24Sta) (Thermoproteus neutrophilus).
